Organism: Homo sapiens
Source: DIANA-TarBase

Experimentally supported targets (57):
- ARF6 (ARF GTPase 6)
- CAPRIN1 (cell cycle associated protein 1)
- PXK (PX domain containing serine/threonine kinase like)
- G3BP2 (G3BP stress granule assembly factor 2)
- DDI2 (DDI proteasomal shuttling factor 2)
- TNFSF13B (TNF superfamily member 13b)
- BAZ1B (bromodomain adjacent to zinc finger domain 1B)
- LRPAP1 (LDL receptor related protein associated protein 1)
- AP1G1 (adaptor related protein complex 1 subunit gamma 1)
- ABL2 (ABL proto-oncogene 2, non-receptor tyrosine kinase)
- RNF187 (ring finger protein 187)
- RAPH1 (Ras association (RalGDS/AF-6) and pleckstrin homology domains 1)
- XIAP (X-linked inhibitor of apoptosis)
- GTF2I (general transcription factor IIi)
- CXXC4 (CXXC finger protein 4)
- SPOPL (speckle type BTB/POZ protein like)
- SWAP70 (switching B cell complex subunit SWAP70)
- XPO1 (exportin 1)
- GSK3B (glycogen synthase kinase 3 beta)
- PRPF6 (pre-mRNA processing factor 6)
- RIF1 (replication timing regulatory factor 1)
- SMC1A (structural maintenance of chromosomes 1A)
- REL (REL proto-oncogene, NF-kB subunit)
- RGS5 (regulator of G protein signaling 5)
- SMARCA5 (SNF2 related chromatin remodeling ATPase 5)
- ZBTB20 (zinc finger and BTB domain containing 20)
- ETFBKMT (electron transfer flavoprotein subunit beta lysine methyltransferase)
- DOCK1 (dedicator of cytokinesis 1)
- LUZP1 (leucine zipper protein 1)
- TCIM (transcriptional and immune response regulator)
- SPTLC2 (serine palmitoyltransferase long chain base subunit 2)
- PPT1 (palmitoyl-protein thioesterase 1)
- EPRS1 (glutamyl-prolyl-tRNA synthetase 1)
- ATXN2 (ataxin 2)
- MDM4 (MDM4 regulator of p53)
- PCGF5 (polycomb group ring finger 5)
- WASHC5 (WASH complex subunit 5)
- ARID2 (AT-rich interaction domain 2)
- TM9SF1 (transmembrane 9 superfamily member 1)
- MPDZ (multiple PDZ domain crumbs cell polarity complex component)
- PPP2R2A (protein phosphatase 2 regulatory subunit Balpha)
- PHC3 (polyhomeotic homolog 3)
- MYO1D (myosin ID)
- SERPINB9 (serpin family B member 9)
- SH3RF1 (SH3 domain containing ring finger 1)
- GADD45A (growth arrest and DNA damage inducible alpha)
- ASB8 (ankyrin repeat and SOCS box containing 8)
- ZNF439 (zinc finger protein 439)
- CHST12 (carbohydrate sulfotransferase 12)
- MYL6 (myosin light chain 6)
- HIRA (histone cell cycle regulator)
- HDAC9 (histone deacetylase 9)
- TP53BP2 (tumor protein p53 binding protein 2)
- GLCCI1 (glucocorticoid induced 1)
- MTRNR2L1 (MT-RNR2 like 1 (pseudogene))
- MAPRE3 (microtubule associated protein RP/EB family member 3)
- ACP2 (acid phosphatase 2, lysosomal)

microRNA: hsa-miR-500a-5p
